galactose degradation

Organism: Saccharomyces cerevisiae S288C
Source: YeastPathways SGD 22.5

Reaction steps:
1. UDP-α-D-galactose <=> UDP-α-D-glucose (EC 5.1.3.2; UDPGLUCEPIM-RXN)
   enzyme: UDP-glucose 4-epimerase, encoded by GAL10 (YBR019C)
   follows step 4
2. β-D-galactose => α-D-galactose (EC 5.1.3.3; ALDOSE1EPIM-RXN)
   enzyme: galactose mutarotase, encoded by GAL10 (YBR019C)
3. α-D-galactose + ATP => H+ + α-D-galactose 1-phosphate + ADP (EC 2.7.1.6; GALACTOKIN-RXN)
   enzyme: galactokinase, encoded by GAL1 (YBR020W)
4. UDP-α-D-glucose + α-D-galactose 1-phosphate => α-D-glucopyranose 1-phosphate + UDP-α-D-galactose (EC 2.7.7.12; GALACTURIDYLYLTRANS-RXN)
   enzyme: UDP-glucose:hexose-1-phosphate uridylyltransferase, encoded by GAL7 (YBR018C)
   follows step 1
5. α-D-glucopyranose 1-phosphate <=> D-glucopyranose 6-phosphate (EC 5.4.2.2; PHOSPHOGLUCMUT-RXN)
   enzyme: phosphoglucomutase, encoded by PGM1 (YKL127W); evidence: experimental, PMID 8119301
   enzyme: phosphoglucomutase, encoded by PGM2 (YMR105C); inhibited by Li+; evidence: experimental, PMID 7768805. Note: High concentrations of Mg2+ could protect the enzyme against Li+ inhibition [PMID 11500487]. Mg2+ is an activator of the rabbit enzyme [PMID 623770].

Genes (5): GAL10, GAL1, GAL7, PGM1, PGM2

Identifier: YEAST-GALACT-METAB-PWY
Pathway class: Sugars Degradation
Linked pathways: D-glucopyranose 6-phosphate -> glycolysis I (from glucose 6-phosphate); β-D-glucose 6-phosphate -> glycolysis I (from glucose 6-phosphate)
References: PMID 14764091, 18779058, 8119301

Summary:
Yeast and most other microorganisms initiate the degradation of galactose via the enzymes of the Leloir pathway, which convert galactose into glucose-6-phosphate for subsequent entry into glycolysis. In the yeast Leloir pathway, galactokinase (Gal1p) phosphorylates galactose to galactose-1-phosphate. Galactokinase is specific for the -anomer of galactose; if the galactose substrate is in the -form, then it must first be converted to the -form through the mutarotase activity of Gal10p. After its conversion to galactose-1-phosphate, galactose is subsequently swapped with a glucose moiety from UDP-glucose via Gal7p, forming UDP-galactose and glucose-1-phosphate. The glucose-1-phosphate product can then be converted to glucose-6-phosphate, a substrate of glycolysis, via phosphoglucomutase (Pgm2p or Pgm1p). On the other hand, the UDP-galactose product- which contains carbon from the original galactose substrate- can be converted to UDP-glucose via the epimerase activity of Gal10p. The glucose unit of this UDP-glucose molecule may then be converted to glucose-6-phosphate during a second round of the Leloir pathway.

In S. cerevisiae, the genes involved in the Leloir pathway- GAL1, GAL7, and GAL10- are transcriptionally regulated in response to galactose by Gal4p, Gal80p, and Gal3p. Gal4p functions as a transcriptional activator of GAL genes, whereas Gal80p functions to inhibit this activity by binding to Gal4p in the absence of galactose. In the presence of galactose, Gal3p binds to Gal80p in an ATP-dependent manner and relieves inhibition of Gal4p, resulting in GAL gene expression.

References: [PMID 18779058][PMID 8119301]
